Drug: Kogikujiogan
KEGG drug D10039

[Properties]
* Component: Rehmannia root, Cornus fruit, Dioscorea rhizome, Alisma rhizome, Poria sclerotium, Moutan bark, Lycium fruit, Chrysanthemum flower

[Efficacy]
* Antidysuria, Antiedemic, Antipyretic, Antivertigo, Diuretic

[Classification]
* Risk category of Japanese OTC drugs > Second-class OTC drugs > TCM formulas > Kogikujiogan
* Traditional Chinese Medicine in Japan > Formulas > Formulas for Qi > Formulas for replenishing Qi
* Traditional Chinese Medicine in Japan > Formulas > Other formulas > Formulas for eye disease treatment

[Cross-references]
* PubChem: 135626759
